A compound

Properties
  Formula: C2O4. Ca
  Exact mass: 127.9423
  Mol weight: 128.097

Name of this compound: Calcium oxalate
KEGG compound C17478

Cross-references
  CAS: 563-72-4
  PubChem: 96023826
  ChEBI: 60579
  NIKKAJI: J437E
